Possible Homo sapiens genes, matched automatically to the figure's text: CBLB, TRIM31, HUWE1, BTK, PTPN22, PAK1, NLRP3, SENP6, SENP7, ZDHHC17, ZDHHC12, PHGDH, KAT5, SIRT2, HDAC10, SENP3, ZDHHC5, ZDHHC7, SUMO2, SUMO1

Caption: Post-translational regulation of NLRP3 inflammasome licensing. NLRP3 licensing is regulated by phosphorylation (A), ubiquitination (B), acetylation (C), and SUMOylation and palmitoylation (D), which control the oligomerization of NLRP3 and further interaction with ASC and NEK7. These major modifications fine-tune inflammasome assembly, caspase-1 activation, and maturation of IL-1β/IL-18. A detailed mechanisms are discussed in the text, highlighting how diverse enzymes and signaling pathways dynamically coordinate PTMs of NLRP3. NLRP3,NOD-like receptor family pyrin domain-containing 3; PYD, pyrin domain; NACHT, central NAIP CIITA, HET-E, and TP1 domain; LRR, leucine-rich repeat; BTK, Bruton’s tyrosine kinase; Akt, protein kinase B (PKB); JNK, c-Jun N-terminal kinase; PKA, cAMP-dependent protein kinase A; PAK1, p21-activated kinase 1; PTPN22, protein tyrosine phosphatase non-receptor type 22; HUWE1, HECT, UBA and WWE domain–containing protein 1 (E3 ubiquitin ligase); Cbl-b, Casitas B-lineage lymphoma proto-oncogene-b (E3 ubiquitin ligase); TRIM31, tripartite motif–containing protein 31 (E3 ubiquitin ligase); Pellino-2, E3 ubiquitin–protein ligase Pellino 2 (PELI2); Cullin-1, CUL1 scaffold protein; GITR, glucocorticoid-induced TNF receptor (TNFRSF18); MARCH7, membrane-associated RING-CH 7 (axotrophin); PHGDH, phosphoglycerate dehydrogenase; KAT5, lysine acetyltransferase 5 (TIP60); SIRT2, sirtuin 2 (NAD-dependent deacetylase); HDAC, histone deacetylase; UBC9, SUMO-conjugating enzyme UBC9 (UBE2I); SENP3, sentrin/SUMO-specific protease 3; SENP6, sentrin/SUMO-specific protease 6; SENP7, sentrin/SUMO-specific protease 7; ZDHHC7, zinc finger DHHC-type palmitoyltransferase 7; ZDHHC17, zinc finger DHHC-type palmitoyltransferase 17 (HIP14); MAPL, mitochondrial-anchored protein ligase (also MUL1); ZDHHC5, zinc finger DHHC-type palmitoyltransferase 5; ZDHHC12, zinc finger DHHC-type palmitoyltransferase 12
Paper: Inflammasomes and pyroptosis in cancer: mechanisms and therapeutic advances. Wonhyoung Seo, et al. J Hematol Oncol. 2025;18(NA). PMC12751675, F2
Pathway figure: Post-translational regulation of NLRP3 inflammasome licensing
